MNXR181336: alcohol dehydrogenase [NAD(P)+]

Reaction: NADH (MNXM10) + decanal (MNXM7260) = (R)-alpha-terpineol (MNXM734482) + NAD(+) (MNXM8)
Not balanced or not checked.
Compounds:
- NADH (MNXM10; chebi:57945), C21H27N7O14P2, charge -2, SMILES NC(=O)C1=CN([C@@H]2O[C@H](COP(=O)([O-])OP(=O)([O-])OC[C@H]3O[C@@H](N4C=NC5=C4N=CN=C5N)[C@H](O)[C@@H]3O)[C@@H](O)[C@H]2O)C=CC1
- decanal (MNXM7260; chebi:31457), C10H20O, charge 0, SMILES CCCCCCCCCC=O
- (R)-alpha-terpineol (MNXM734482; chebi:300), C10H18O, charge 0, SMILES CC1=CC[C@H](C(C)(C)O)CC1
- NAD(+) (MNXM8; chebi:57540), C21H26N7O14P2, charge -1, SMILES NC(=O)C1=CC=C[N+]([C@@H]2O[C@H](COP(=O)([O-])OP(=O)([O-])OC[C@H]3O[C@@H](N4C=NC5=C4N=CN=C5N)[C@H](O)[C@@H]3O)[C@@H](O)[C@H]2O)=C1
EC numbers: 1.1.1.71 (alcohol dehydrogenase [NAD(P)(+)])

The same reaction in each source database:
- ModelSEED rxn36001 (alcohol dehydrogenase [NAD(P)+]; ALCOHOL-DEHYDROGENASE-NADP+-RXN.c.metaexp.CPD-14023_CPD-8490_NAD_NADH; alcohol dehydrogenase [NAD(P)]; alcohol:NAD(P)+ oxidoreductase; aldehyde reductase (NADPH/NADH); retinal reductase): NAD + 3 H+ + (R)-(+)-alpha-Terpineol = NADH + Decanal
